Left side:
- 2-hydroxyspheroidene: CHEBI:91221; formula C41H60O2, charge 0; SMILES COC(C)(C)C(O)/C=C/C(C)=C/C=C/C(C)=C/C=C/C(C)=C/C=C/C=C(C)/C=C/C=C(\C)CC/C=C(\C)CCC=C(C)C
- O2 [dioxygen]: CHEBI:15379; formula O2, charge 0; SMILES O=O
- 2 x reduced [2Fe-2S]-[ferredoxin]: GENERIC:10001; reactive part [2Fe-2S](1+) (CHEBI:33738)
- 2 x H(+) [hydron]: CHEBI:15378; formula H, charge 1; SMILES [H+]
Right side:
- 2,2-dihydroxyspheroidene: CHEBI:91223; formula C41H60O3, charge 0; SMILES COC(C)(C)C(O)(O)/C=C/C(C)=C/C=C/C(C)=C/C=C/C(C)=C/C=C/C=C(C)/C=C/C=C(\C)CC/C=C(\C)CCC=C(C)C
- H2O [water]: CHEBI:15377; formula H2O, charge 0; SMILES O
- 2 x oxidized [2Fe-2S]-[ferredoxin]: GENERIC:10000; reactive part [2Fe-2S](2+) (CHEBI:33737)
Reaction SMILES (left to right): COC(C)(C)C(O)/C=C/C(C)=C/C=C/C(C)=C/C=C/C(C)=C/C=C/C=C(C)/C=C/C=C(\C)CC/C=C(\C)CCC=C(C)C.S1[Fe]S[Fe+]1.S1[Fe]S[Fe+]1.O=O.[H+].[H+]>>COC(C)(C)C(O)(O)/C=C/C(C)=C/C=C/C(C)=C/C=C/C(C)=C/C=C/C=C(C)/C=C/C=C(\C)CC/C=C(\C)CCC=C(C)C.S1[Fe+]S[Fe+]1.S1[Fe+]S[Fe+]1.[H]O[H]
Status: approved, chemically balanced.

Enzymes curated in Swiss-Prot (3 proteins, 3 organisms):
- Cereibacter sphaeroides (strain ATCC 17023 / DSM 158 / JCM 6121 / CCUG 31486 / LMG 2827 / NBRC 12203 / NCIMB 8253 / ATH 2.4.1.) (Rhodobacter sphaeroides): crtA, Spheroidene monooxygenase (Q3J189; physiological direction left-to-right; by similarity)
- Rhodobacter capsulatus (strain ATCC BAA-309 / NBRC 16581 / SB1003): crtA, Spheroidene monooxygenase (P17055; physiological direction left-to-right; curator inference; PMID:19136077)
- Rubrivivax gelatinosus (Rhodocyclus gelatinosus) (Rhodopseudomonas gelatinosa): crtA, Spheroidene monooxygenase (Q83YH3; physiological direction left-to-right; curator inference; PMID:19136077)

Literature: PMID:20851979, PMID:19136077

These participants make up RHEA:49332: 2-hydroxyspheroidene + 2 reduced [2Fe-2S]-[ferredoxin] + O2 + 2 H(+) = 2,2-dihydroxyspheroidene + 2 oxidized [2Fe-2S]-[ferredoxin] + H2O
Cross-references: MetaCyc RXN-15624
Comment: RHEA:49332 part of RHEA:33027
